Organism: Homo sapiens

Ligands in cell-cell communication lists:
CCK (Cholecystokinin): listed by Baccin 2019 (via LIANA), CellChatDB (via LIANA), CellChatDB v2, CellPhoneDB (via LIANA), CellPhoneDB v5, CellTalkDB, Cellinker (via LIANA), ConnectomeDB2025, EMBRACE (via LIANA), Guide to Pharmacology (via LIANA), HPMR (via LIANA), LIANA consensus, LRdb, NeuronChatDB, NicheNet v1, NicheNet v2, OmniPath ligrecextra, Pavlicev 2017, Qiao 2014, Ramilowski 2015, connectomeDB2020, iTALK; CCK signalling; secreted signaling; KEGG: hsa04080; Signaling by Cholecystokinin; ligand-receptor; Neuropeptide; secreted ligand; literature supported; stimulation; PMID 10368033, 10438490, 8349705, 7681836, 12695525, 15068617, 15520004, 15001692, 23597562, 35672283
GAST (Gastrin): listed by Baccin 2019 (via LIANA), CellPhoneDB (via LIANA), CellPhoneDB v5, CellTalkDB, Cellinker (via LIANA), ConnectomeDB2025, EMBRACE (via LIANA), Guide to Pharmacology (via LIANA), ICELLNET (via LIANA), ICELLNET v2, LIANA consensus, LRdb, NicheNet v1, NicheNet v2, OmniPath ligrecextra, Qiao 2014, Ramilowski 2015, connectomeDB2020, iTALK; Signaling by Gastrin; ligand-receptor; secreted ligand; literature supported; stimulation; PMID 8349705, 7681836, 35672283, 34556863, 8824290, 10368033
(-)-Morphine: listed by MetaLinksDB; metabolite binding; score 684
2-Arachidonyl Glycerol ether: listed by MetaLinksDB; metabolite binding; score 205
ADRB2 (Beta-2 adrenergic receptor): listed by Cellinker (via LIANA)
AGT (Angiotensinogen): listed by NicheNet v1; predicted
ANXA1 (Annexin A1): listed by NicheNet v1; predicted
APP (Amyloid-beta precursor protein): listed by NicheNet v1; predicted
AVP (Vasopressin-neurophysin 2-copeptin): listed by NicheNet v1; predicted
Acetaldehyde: listed by MetaLinksDB; metabolite binding; score 322
Acetylcholine: listed by MetaLinksDB; metabolite activation; score 940
Adenosine: listed by MetaLinksDB; metabolite binding; score 237
Alfentanil: listed by MetaLinksDB; metabolite binding; score 273
Amitriptyline: listed by MetaLinksDB; metabolite binding; score 286
Amoxapine: listed by MetaLinksDB; metabolite binding; score 214
Amphetamine: listed by MetaLinksDB; metabolite binding; score 355
Anandamide: listed by MetaLinksDB; metabolite binding; score 211
CCR4 (C-C chemokine receptor type 4): listed by Cellinker (via LIANA)
Carvedilol: listed by MetaLinksDB; metabolite binding; score 274
Cer(d18:1/16:0): listed by MetaLinksDB; metabolite binding; score 472
Chlorpromazine: listed by MetaLinksDB; metabolite binding; score 267
Ciprofloxacin: listed by MetaLinksDB; metabolite binding; score 282
Clenbuterol: listed by MetaLinksDB; metabolite binding; score 276
Cyclohexylamine: listed by MetaLinksDB; metabolite binding; score 307
D-Mannose: listed by MetaLinksDB; metabolite binding; score 322
DRD2 (Dopamine receptor D2): listed by Cellinker (via LIANA)
Desipramine: listed by MetaLinksDB; metabolite binding; score 280
Dopamine: listed by MetaLinksDB; metabolite binding; score 727
EDN1 (Endothelin-1): listed by NicheNet v1; predicted
EDN2 (Endothelin-2): listed by NicheNet v1; predicted
EDN3 (Endothelin-3): listed by NicheNet v1; predicted
F2 (Prothrombin): listed by NicheNet v1; predicted
GCG (Pro-glucagon): listed by NicheNet v1; predicted
GHRL (Appetite-regulating hormone): listed by NicheNet v1; predicted
GNRH1 (Progonadoliberin-1): listed by NicheNet v1; predicted
GRP (Gastrin-releasing peptide): listed by NicheNet v1; predicted
Glycine: listed by MetaLinksDB; metabolite binding; score 547
HCRT (Hypocretin neuropeptide precursor): listed by NicheNet v1; predicted
Histamine: listed by MetaLinksDB; metabolite binding; score 955; metabolite activation
KISS1 (Metastasis-suppressor KiSS-1): listed by NicheNet v1; predicted
KNG1 (Kininogen-1): listed by NicheNet v1; predicted
NMB (Neuromedin-B): listed by NicheNet v1; predicted
NMS (Neuromedin-S): listed by NicheNet v1; predicted
NMU (Neuromedin-U): listed by NicheNet v1; predicted
NPFF (Pro-FMRFamide-related neuropeptide FF): listed by NicheNet v1; predicted
NPS (Neuropeptide S): listed by NicheNet v1; predicted
NTS (Neurotensin/neuromedin N): listed by NicheNet v1; predicted
Norepinephrine: listed by MetaLinksDB; metabolite binding; score 922
Nortriptyline: listed by MetaLinksDB; metabolite binding; score 485
OXT (Oxytocin-neurophysin 1 proprotein): listed by NicheNet v1; predicted
Oxymetazoline: listed by MetaLinksDB; metabolite binding; score 270
PA(16:0/16:0): listed by MetaLinksDB; metabolite binding; score 322
PE(16:0/16:0): listed by MetaLinksDB; metabolite binding; score 322
PMCH (Pro-MCH): listed by NicheNet v1; predicted
PROK1 (Prokineticin-1): listed by NicheNet v1; predicted
PROK2 (Prokineticin-2): listed by NicheNet v1; predicted
Palmitic acid: listed by MetaLinksDB; metabolite binding; score 945; metabolite activation
Polyoxyethylene 40 monostearate: listed by MetaLinksDB; metabolite binding; score 287
Prazosin: listed by MetaLinksDB; metabolite binding; score 366
Prostaglandin E1: listed by MetaLinksDB; metabolite binding; score 271
Prostaglandin E2: listed by MetaLinksDB; metabolite binding; score 928
QRFP (Orexigenic neuropeptide QRFP): listed by NicheNet v1; predicted
Retinal: listed by MetaLinksDB; metabolite binding; score 322
SAA1 (Serum amyloid A-1 protein): listed by NicheNet v1; predicted
Serotonin: listed by MetaLinksDB; metabolite binding; score 928
TAC1 (Protachykinin-1): listed by NicheNet v1; predicted
TAC3 (Tachykinin-3): listed by NicheNet v1; predicted
TRH (Pro-thyrotropin-releasing hormone): listed by NicheNet v1; predicted
Tamsulosin: listed by MetaLinksDB; metabolite binding; score 325
Thioproperazine: listed by MetaLinksDB; metabolite binding; score 275
Thromboxane A2: listed by MetaLinksDB; metabolite inhibition; score 921
Thymidine: listed by MetaLinksDB; metabolite binding; score 205
Trazodone: listed by MetaLinksDB; metabolite binding; score 209
Trehalose: listed by MetaLinksDB; metabolite binding; score 322
UTS2 (Urotensin-2): listed by NicheNet v1; predicted
UTS2B (Urotensin-2B): listed by NicheNet v1; predicted
Uridine 5'-diphosphate: listed by MetaLinksDB; metabolite binding; score 917
Valsartan: listed by MetaLinksDB; metabolite binding; score 417; metabolite activation
XCL1 (Lymphotactin): listed by NicheNet v1; predicted
XCL2 (Cytokine SCM-1 beta): listed by NicheNet v1; predicted
beta-Ionone: listed by MetaLinksDB; metabolite binding; score 322

Receptor: CCKBR
Protein name: Gastrin/cholecystokinin type B receptor